Reaction: pyruvate [side 1] + acetate [side 2] = pyruvate [side 2] + acetate [side 1]
Mass and charge balanced. Transport between compartments.
Compounds:
- pyruvate (MNXM23; chebi:15361), C3H3O3, charge -1, SMILES CC(=O)C(=O)[O-]
- acetate (MNXM26; chebi:30089), C2H3O2, charge -1, SMILES CC(=O)[O-]

The same reaction in each source database:
- BiGG: Pyruvate [cytosol] + Acetate [extracellular] = Acetate [cytosol] + Pyruvate [extracellular]
- VMH: Acetate [cytosol] + Pyruvate [extracellular] => Pyruvate [cytosol] + Acetate [extracellular]

Names: Major Facilitator(MFS)
EC numbers: 2.A.1.13.1
Source identifiers: BiGG r2094, VMH r2094
MetaNetX MNXR105996
